RAB11FIP2 (RAB11 family interacting protein 2 (class I))
Signalling relations curated in SPIKE. Organism: Homo sapiens.

Interacts with: YWHAG (Y2H) [PMID 15324660, 17145710]; RAB11FIP4 (IP) [PMID 16713569]; MYO5B (IP) [PMID 16713569]